MIR599 (Homo sapiens): relations recorded in Comparative Toxicogenomics Database
Gene-to-gene relations here were derived automatically, often by joining two papers through a shared chemical. They need not mean that one gene acts on the other.

MIR599 controls expression of LRRK2 [PMID 30720180].
MIR599 is affected by N-methyl-4-phenylpyridinium [PMID 30720180]; methamidophos [PMID 30602960].